BioModels BIOMD0000000706: Smith2010 - Response of FOXO Transcription Factors to Post-Translational Modifications (with acetylation pathway) (part 1 of 3)

Organism: Eukaryota
Publication: PMID 20567500, doi:doi:10.1371/journal.pone.0011092
Annotated as: GO:0043687

Compartments: extracellular (size 8.3e-12) GO:0005576; cellsurface (size 6.4e-14) GO:0009986; cytoplasm (size 1.65e-11) GO:0005737; nucleus (size 5e-13) GO:0005634; dnabound (size 1e-13) GO:0003677

Species
- null [cytoplasm]: initial 0; fixed
- degr_Foxo1 [cytoplasm]: initial 0; UniProt Q9R1E0 Foxo1; NCIT:C25650
- cytoplasm_Foxo1_unphosphorylated_unacetylated_notpolyubiquitinated [cytoplasm]: symbol cytoplasm_Foxo1_Pa0_Ac0_pUb0; initial 6.06061e+13; UniProt Q9R1E0 Foxo1
- nucleus_Foxo1_unphosphorylated_unacetylated_notpolyubiquitinated [nucleus]: symbol nucleus_Foxo1_Pa0_Ac0_pUb0; initial 0; UniProt Q9R1E0 Foxo1
- dnabound_Foxo1_unphosphorylated_unacetylated_notpolyubiquitinated [dnabound]: symbol dnabound_Foxo1_Pa0_Ac0_pUb0; initial 0; UniProt Q9R1E0 Foxo1
- cytoplasm_Foxo1_unphosphorylated_unacetylated_polyubiquitinated [cytoplasm]: symbol cytoplasm_Foxo1_Pa0_Ac0_pUb1; initial 0; UniProt Q9R1E0 Foxo1; PR:000037077
- nucleus_Foxo1_unphosphorylated_unacetylated_polyubiquitinated [nucleus]: symbol nucleus_Foxo1_Pa0_Ac0_pUb1; initial 0; UniProt Q9R1E0 Foxo1; PR:000037077
- dnabound_Foxo1_unphosphorylated_unacetylated_polyubiquitinated [dnabound]: symbol dnabound_Foxo1_Pa0_Ac0_pUb1; initial 0; UniProt Q9R1E0 Foxo1; PR:000037077
- cytoplasm_Foxo1_unphosphorylated_acetylated_notpolyubiquitinated [cytoplasm]: symbol cytoplasm_Foxo1_Pa0_Ac1_pUb0; initial 0; UniProt Q9R1E0 Foxo1; PR:000037073
- nucleus_Foxo1_unphosphorylated_acetylated_notpolyubiquitinated [nucleus]: symbol nucleus_Foxo1_Pa0_Ac1_pUb0; initial 0; UniProt Q9R1E0 Foxo1; PR:000037073
- dnabound_Foxo1_unphosphorylated_acetylated_notpolyubiquitinated [dnabound]: symbol dnabound_Foxo1_Pa0_Ac1_pUb0; initial 0; UniProt Q9R1E0 Foxo1; PR:000037073
- cytoplasm_Foxo1_unphosphorylated_acetylated_polyubiquitinated [cytoplasm]: symbol cytoplasm_Foxo1_Pa0_Ac1_pUb1; initial 0; UniProt Q9R1E0 Foxo1; PR:000037077; PR:000037073
- nucleus_Foxo1_unphosphorylated_acetylated_polyubiquitinated [nucleus]: symbol nucleus_Foxo1_Pa0_Ac1_pUb1; initial 0; UniProt Q9R1E0 Foxo1; PR:000037073; PR:000037077
- dnabound_Foxo1_unphosphorylated_acetylated_polyubiquitinated [dnabound]: symbol dnabound_Foxo1_Pa0_Ac1_pUb1; initial 0; UniProt Q9R1E0 Foxo1; PR:000037077; PR:000037073
- cytoplasm_Foxo1_phosphorylated_unacetylated_notpolyubiquitinated [cytoplasm]: symbol cytoplasm_Foxo1_Pa1_Ac0_pUb0; initial 0; UniProt Q9R1E0 Foxo1
- nucleus_Foxo1_phosphorylated_unacetylated_notpolyubiquitinated [nucleus]: symbol nucleus_Foxo1_Pa1_Ac0_pUb0; initial 0; UniProt Q9R1E0 Foxo1
- dnabound_Foxo1_phosphorylated_unacetylated_notpolyubiquitinated [dnabound]: symbol dnabound_Foxo1_Pa1_Ac0_pUb0; initial 0; UniProt Q9R1E0 Foxo1
- cytoplasm_Foxo1_phosphorylated_unacetylated_polyubiquitinated [cytoplasm]: symbol cytoplasm_Foxo1_Pa1_Ac0_pUb1; initial 0; UniProt Q9R1E0 Foxo1; PR:000037077
- nucleus_Foxo1_phosphorylated_unacetylated_polyubiquitinated [nucleus]: symbol nucleus_Foxo1_Pa1_Ac0_pUb1; initial 0; UniProt Q9R1E0 Foxo1; PR:000037077
- dnabound_Foxo1_phosphorylated_unacetylated_polyubiquitinated [dnabound]: symbol dnabound_Foxo1_Pa1_Ac0_pUb1; initial 0; UniProt Q9R1E0 Foxo1; PR:000037077
- cytoplasm_Foxo1_phosphorylated_acetylated_notpolyubiquitinated [cytoplasm]: symbol cytoplasm_Foxo1_Pa1_Ac1_pUb0; initial 0; UniProt Q9R1E0 Foxo1; PR:000037073
- nucleus_Foxo1_phosphorylated_acetylated_notpolyubiquitinated [nucleus]: symbol nucleus_Foxo1_Pa1_Ac1_pUb0; initial 0; UniProt Q9R1E0 Foxo1; PR:000037073
- dnabound_Foxo1_phosphorylated_acetylated_notpolyubiquitinated [dnabound]: symbol dnabound_Foxo1_Pa1_Ac1_pUb0; initial 0; UniProt Q9R1E0 Foxo1; PR:000037073
- cytoplasm_Foxo1_phosphorylated_acetylated_polyubiquitinated [cytoplasm]: symbol cytoplasm_Foxo1_Pa1_Ac1_pUb1; initial 0; UniProt Q9R1E0 Foxo1; PR:000037077; PR:000037073
- nucleus_Foxo1_phosphorylated_acetylated_polyubiquitinated [nucleus]: symbol nucleus_Foxo1_Pa1_Ac1_pUb1; initial 0; UniProt Q9R1E0 Foxo1; PR:000037077; PR:000037073
- dnabound_Foxo1_phosphorylated_acetylated_polyubiquitinated [dnabound]: symbol dnabound_Foxo1_Pa1_Ac1_pUb1; initial 0; UniProt Q9R1E0 Foxo1; PR:000037077; PR:000037073
- Foxo1_unphosphorylated_tot [extracellular]: symbol Foxo1_Pa0_tot; initial 1.20482e+14; fixed; UniProt Q9R1E0 Foxo1
- Foxo1_phosphorylated_tot [extracellular]: symbol Foxo1_Pa1_tot; initial 0; fixed; UniProt Q9R1E0 Foxo1
- Foxo1_unacetylated_tot [extracellular]: symbol Foxo1_Ac0_tot; initial 1.20482e+14; fixed; UniProt Q9R1E0 Foxo1
- Foxo1_acetylated_tot [extracellular]: symbol Foxo1_Ac1_tot; initial 0; fixed; UniProt Q9R1E0 Foxo1; PR:000037073
- Foxo1_unpolyubiquitinated_tot [extracellular]: symbol Foxo1_pUb0_tot; initial 1.20482e+14; fixed; UniProt Q9R1E0 Foxo1
- Foxo1_polyubiquitinated_tot [extracellular]: symbol Foxo1_pUb1_tot; initial 0; fixed; UniProt Q9R1E0 Foxo1; PR:000037077
- cytoplasm_Foxo1_tot [extracellular]: initial 1.20482e+14; fixed; UniProt Q9R1E0 Foxo1
- nucleus_Foxo1_tot [extracellular]: initial 0; fixed; UniProt Q9R1E0 Foxo1
- dnabound_Foxo1_tot [extracellular]: initial 0; fixed; UniProt Q9R1E0 Foxo1
- Foxo1_all [extracellular]: initial 1.20482e+14; fixed; UniProt Q9R1E0 Foxo1
- nucleus_RNA_Inr [nucleus]: initial 0
- cytoplasm_RNA_Inr [cytoplasm]: initial 0
- cytoplasm_Inr [cytoplasm]: initial 0
- nucleus_RNA_Sod2 [nucleus]: initial 0
- cytoplasm_RNA_Sod2 [cytoplasm]: initial 0
- cytoplasm_Sod2 [cytoplasm]: initial 0
- E2F1 [cytoplasm]: initial 0; UniProt Q61501 E2f1
- Akt [cytoplasm]: initial 6.06061e+12; UniProt P31750 Akt1
- SGK [cytoplasm]: initial 0; UniProt Q9WVC6 Sgk1
- CDK2 [cytoplasm]: initial 0; UniProt P97377 Cdk2
- AMPK [cytoplasm]: initial 0; UniProt Q91WG5 Prkag2
- IKKb [cytoplasm]: initial 0; UniProt Q9R0T8 Ikbke
- JNK [cytoplasm]: initial 0; UniProt Q9ESN9 Mapk8ip3
- PP2A [cytoplasm]: initial 6.06061e+14; UniProt Q76MZ3 Ppp2r1a
- CBPP300 [cytoplasm]: initial 6.06061e+13; UniProt P97769 Cited1
- SIRT1 [cytoplasm]: initial 6.06061e+11; UniProt Q923E4 Sirt1
- E3 [cytoplasm]: initial 0; UniProt P62878 Rbx1
- USP7 [cytoplasm]: initial 6.06061e+13; UniProt Q6A4J8 Usp7
- SCF [cytoplasm]: initial 6.06061e+13; GO:0019005
- Proteasome [cytoplasm]: initial 6.06061e+13; GO:0000502
- Foxo1_all_rate [extracellular]: initial 1; fixed; UniProt Q9R1E0 Foxo1

Reactions
1. Synthesis of Foxo1 in cytoplasm mediated by E2F1: null [cytoplasm] => cytoplasm_Foxo1_unphosphorylated_unacetylated_notpolyubiquitinated [cytoplasm]
   modifier: E2F1 [cytoplasm] (raises the rate)
   rate = cytoplasm * Function_for_Synthesis(E2F1, cytoplasm, ksynth)
   with ksynth = 0.0055
   NCIT:C18103
2. transport cytoplasm_Foxo1_unphosphorylated_unacetylated_notpolyubiquitinated: cytoplasm_Foxo1_unphosphorylated_unacetylated_notpolyubiquitinated [cytoplasm] => nucleus_Foxo1_unphosphorylated_unacetylated_notpolyubiquitinated [nucleus]
   rate = Function_for_transport_cytoplasm_Foxo1_Pa0_Ac0_pUb0_to_nucleus_Foxo1_Pa0_Ac0_pUb0(cytoplasm, cytoplasm_Foxo1_Pa0_Ac0_pUb0, ktr)
   with ktr = 0.181818
   GO:0051170
3. transport nucleus_Foxo1_unphosphorylated_unacetylated_notpolyubiquitinated to cytoplasm: nucleus_Foxo1_unphosphorylated_unacetylated_notpolyubiquitinated [nucleus] => cytoplasm_Foxo1_unphosphorylated_unacetylated_notpolyubiquitinated [cytoplasm]
   rate = Function_for_transport_nucleus_Foxo1_Pa0_Ac0_pUb0_to_cytoplasm_Foxo1_Pa0_Ac0_pUb0(ktr, nucleus, nucleus_Foxo1_Pa0_Ac0_pUb0)
   with ktr = 0.055
   GO:0051168
4. transport nucleus_Foxo1_unphosphorylated_unacetylated_notpolyubiquitinated to dnabound: nucleus_Foxo1_unphosphorylated_unacetylated_notpolyubiquitinated [nucleus] => dnabound_Foxo1_unphosphorylated_unacetylated_notpolyubiquitinated [dnabound]
   rate = Function_for_transport_nucleus_Foxo1_Pa0_Ac0_pUb0_to_dnabound_Foxo1_Pa0_Ac0_pUb0(ktr, nucleus, nucleus_Foxo1_Pa0_Ac0_pUb0)
   with ktr = 0.25
   NCIT:C89777
5. transport dnabound_Foxo1_unphosphorylated_unacetylated_notpolyubiquitinated to nucleus: dnabound_Foxo1_unphosphorylated_unacetylated_notpolyubiquitinated [dnabound] => nucleus_Foxo1_unphosphorylated_unacetylated_notpolyubiquitinated [nucleus]
   rate = Function_for_transport_dnabound_Foxo1_Pa0_Ac0_pUb0_to_nucleus_Foxo1_Pa0_Ac0_pUb0(dnabound, dnabound_Foxo1_Pa0_Ac0_pUb0, ktr)
   with ktr = 0.125
   NCIT:C89777
6. transport cytoplasm_Foxo1_unphosphorylated_unacetylated_polyubiquitinated to nucleus: cytoplasm_Foxo1_unphosphorylated_unacetylated_polyubiquitinated [cytoplasm] => nucleus_Foxo1_unphosphorylated_unacetylated_polyubiquitinated [nucleus]
   rate = Function_for_transport_cytoplasm_Foxo1_Pa0_Ac0_pUb1_to_nucleus_Foxo1_Pa0_Ac0_pUb1(cytoplasm, cytoplasm_Foxo1_Pa0_Ac0_pUb1, ktr)
   with ktr = 0.181818
   GO:0051170
7. transport nucleus_Foxo1_unphosphorylated_unacetylated_polyubiquitinated to cytoplasm: nucleus_Foxo1_unphosphorylated_unacetylated_polyubiquitinated [nucleus] => cytoplasm_Foxo1_unphosphorylated_unacetylated_polyubiquitinated [cytoplasm]
   rate = Function_for_transport_nucleus_Foxo1_Pa0_Ac0_pUb1_to_cytoplasm_Foxo1_Pa0_Ac0_pUb1(ktr, nucleus, nucleus_Foxo1_Pa0_Ac0_pUb1)
   with ktr = 0.055
   GO:0051168
8. transport nucleus_Foxo1_unphosphorylated_unacetylated_polyubiquitinated to dnabound: nucleus_Foxo1_unphosphorylated_unacetylated_polyubiquitinated [nucleus] => dnabound_Foxo1_unphosphorylated_unacetylated_polyubiquitinated [dnabound]
   rate = Function_for_transport_nucleus_Foxo1_Pa0_Ac0_pUb1_to_dnabound_Foxo1_Pa0_Ac0_pUb1(ktr, nucleus, nucleus_Foxo1_Pa0_Ac0_pUb1)
   with ktr = 0.25
   NCIT:C89777
9. transport dnabound_Foxo1_unphosphorylated_unacetylated_polyubiquitinated to nucleus: dnabound_Foxo1_unphosphorylated_unacetylated_polyubiquitinated [dnabound] => nucleus_Foxo1_unphosphorylated_unacetylated_polyubiquitinated [nucleus]
   rate = Function_for_transport_dnabound_Foxo1_Pa0_Ac0_pUb1_to_nucleus_Foxo1_Pa0_Ac0_pUb1(dnabound, dnabound_Foxo1_Pa0_Ac0_pUb1, ktr)
   with ktr = 0.125
   NCIT:C89777
10. transport cytoplasm_Foxo1_unphosphorylated_acetylated_notpolyubiquitinated to nucleus: cytoplasm_Foxo1_unphosphorylated_acetylated_notpolyubiquitinated [cytoplasm] => nucleus_Foxo1_unphosphorylated_acetylated_notpolyubiquitinated [nucleus]
   rate = Function_for_transport_cytoplasm_Foxo1_Pa0_Ac1_pUb0_to_nucleus_Foxo1_Pa0_Ac1_pUb0(cytoplasm, cytoplasm_Foxo1_Pa0_Ac1_pUb0, ktr)
   with ktr = 0.181818
   GO:0051170
11. transport nucleus_Foxo1_unphosphorylated_acetylated_notpolyubiquitinated to cytoplasm: nucleus_Foxo1_unphosphorylated_acetylated_notpolyubiquitinated [nucleus] => cytoplasm_Foxo1_unphosphorylated_acetylated_notpolyubiquitinated [cytoplasm]
   rate = Function_for_transport_nucleus_Foxo1_Pa0_Ac1_pUb0_to_cytoplasm_Foxo1_Pa0_Ac1_pUb0(ktr, nucleus, nucleus_Foxo1_Pa0_Ac1_pUb0)
   with ktr = 0.055
   GO:0051168
12. transport nucleus_Foxo1_unphosphorylated_acetylated_notpolyubiquitinated to dnabound: nucleus_Foxo1_unphosphorylated_acetylated_notpolyubiquitinated [nucleus] => dnabound_Foxo1_unphosphorylated_acetylated_notpolyubiquitinated [dnabound]
   rate = Function_for_transport_nucleus_Foxo1_Pa0_Ac1_pUb0_to_dnabound_Foxo1_Pa0_Ac1_pUb0(ktr, nucleus, nucleus_Foxo1_Pa0_Ac1_pUb0)
   with ktr = 0.125
   NCIT:C89777
13. transport dnabound_Foxo1_unphosphorylated_acetylated_notpolyubiquitinated to nucleus: dnabound_Foxo1_unphosphorylated_acetylated_notpolyubiquitinated [dnabound] => nucleus_Foxo1_unphosphorylated_acetylated_notpolyubiquitinated [nucleus]
   rate = Function_for_transport_dnabound_Foxo1_Pa0_Ac1_pUb0_to_nucleus_Foxo1_Pa0_Ac1_pUb0(dnabound, dnabound_Foxo1_Pa0_Ac1_pUb0, ktr)
   with ktr = 0.125
   NCIT:C89777
14. transport cytoplasm_Foxo1_unphosphorylated_acetylated_npolyubiquitinated to nucleus: cytoplasm_Foxo1_unphosphorylated_acetylated_polyubiquitinated [cytoplasm] => nucleus_Foxo1_unphosphorylated_acetylated_polyubiquitinated [nucleus]
   rate = Function_for_transport_cytoplasm_Foxo1_Pa0_Ac1_pUb1_to_nucleus_Foxo1_Pa0_Ac1_pUb1(cytoplasm, cytoplasm_Foxo1_Pa0_Ac1_pUb1, ktr)
   with ktr = 0.181818
   GO:0051170
15. transport nucleus_Foxo1_unphosphorylated_acetylated_polyubiquitinated to cytoplasm: nucleus_Foxo1_unphosphorylated_acetylated_polyubiquitinated [nucleus] => cytoplasm_Foxo1_unphosphorylated_acetylated_polyubiquitinated [cytoplasm]
   rate = Function_for_transport_nucleus_Foxo1_Pa0_Ac1_pUb1_to_cytoplasm_Foxo1_Pa0_Ac1_pUb1(ktr, nucleus, nucleus_Foxo1_Pa0_Ac1_pUb1)
   with ktr = 0.055
   GO:0051168
16. transport nucleus_Foxo1_unphosphorylated_acetylated_polyubiquitinated to dnabound: nucleus_Foxo1_unphosphorylated_acetylated_polyubiquitinated [nucleus] => dnabound_Foxo1_unphosphorylated_acetylated_polyubiquitinated [dnabound]
   rate = Function_for_transport_nucleus_Foxo1_Pa0_Ac1_pUb1_to_dnabound_Foxo1_Pa0_Ac1_pUb1(ktr, nucleus, nucleus_Foxo1_Pa0_Ac1_pUb1)
   with ktr = 0.125
   NCIT:C89777
17. transport dnabound_Foxo1_unphosphorylated_acetylated_polyubiquitinated to nucleus: dnabound_Foxo1_unphosphorylated_acetylated_polyubiquitinated [dnabound] => nucleus_Foxo1_unphosphorylated_acetylated_polyubiquitinated [nucleus]
   rate = Function_for_transport_dnabound_Foxo1_Pa0_Ac1_pUb1_to_nucleus_Foxo1_Pa0_Ac1_pUb1(dnabound, dnabound_Foxo1_Pa0_Ac1_pUb1, ktr)
   with ktr = 0.125
   NCIT:C89777
18. transport cytoplasm_Foxo1_phosphorylated_unacetylated_notpolyubiquitinated to nucleus: cytoplasm_Foxo1_phosphorylated_unacetylated_notpolyubiquitinated [cytoplasm] => nucleus_Foxo1_phosphorylated_unacetylated_notpolyubiquitinated [nucleus]
   rate = Function_for_transport_cytoplasm_Foxo1_Pa1_Ac0_pUb0_to_nucleus_Foxo1_Pa1_Ac0_pUb0(cytoplasm, cytoplasm_Foxo1_Pa1_Ac0_pUb0, ktr)
   with ktr = 0.0181818
   GO:0051170
19. transport nucleus_Foxo1_phosphorylated_unacetylated_notpolyubiquitinated to cytoplasm: nucleus_Foxo1_phosphorylated_unacetylated_notpolyubiquitinated [nucleus] => cytoplasm_Foxo1_phosphorylated_unacetylated_notpolyubiquitinated [cytoplasm]
   rate = Function_for_transport_nucleus_Foxo1_Pa1_Ac0_pUb0_to_cytoplasm_Foxo1_Pa1_Ac0_pUb0(ktr, nucleus, nucleus_Foxo1_Pa1_Ac0_pUb0)
   with ktr = 0.55
   GO:0051168
20. transport nucleus_Foxo1_phosphorylated_unacetylated_notpolyubiquitinated to dnabound: nucleus_Foxo1_phosphorylated_unacetylated_notpolyubiquitinated [nucleus] => dnabound_Foxo1_phosphorylated_unacetylated_notpolyubiquitinated [dnabound]
   rate = Function_for_transport_nucleus_Foxo1_Pa1_Ac0_pUb0_to_dnabound_Foxo1_Pa1_Ac0_pUb0(ktr, nucleus, nucleus_Foxo1_Pa1_Ac0_pUb0)
   with ktr = 0.125
   NCIT:C89777
21. transport dnabound_Foxo1_phosphorylated_unacetylated_notpolyubiquitinated to nucleus: dnabound_Foxo1_phosphorylated_unacetylated_notpolyubiquitinated [dnabound] => nucleus_Foxo1_phosphorylated_unacetylated_notpolyubiquitinated [nucleus]
   rate = Function_for_transport_dnabound_Foxo1_Pa1_Ac0_pUb0_to_nucleus_Foxo1_Pa1_Ac0_pUb0(dnabound, dnabound_Foxo1_Pa1_Ac0_pUb0, ktr)
   with ktr = 0.125
   NCIT:C89777
22. transport cytoplasm_Foxo1_phosphorylated_unacetylated_polyubiquitinated to nucleus: cytoplasm_Foxo1_phosphorylated_unacetylated_polyubiquitinated [cytoplasm] => nucleus_Foxo1_phosphorylated_unacetylated_polyubiquitinated [nucleus]
   rate = Function_for_transport_cytoplasm_Foxo1_Pa1_Ac0_pUb1_to_nucleus_Foxo1_Pa1_Ac0_pUb1(cytoplasm, cytoplasm_Foxo1_Pa1_Ac0_pUb1, ktr)
   with ktr = 0.0181818
   GO:0051170
23. transport nucleus_Foxo1_phosphorylated_unacetylated_polyubiquitinated to cytoplasm: nucleus_Foxo1_phosphorylated_unacetylated_polyubiquitinated [nucleus] => cytoplasm_Foxo1_phosphorylated_unacetylated_polyubiquitinated [cytoplasm]
   rate = Function_for_transport_nucleus_Foxo1_Pa1_Ac0_pUb1_to_cytoplasm_Foxo1_Pa1_Ac0_pUb1(ktr, nucleus, nucleus_Foxo1_Pa1_Ac0_pUb1)
   with ktr = 0.55
   GO:0051168
24. transport nucleus_Foxo1_phosphorylated_unacetylated_polyubiquitinated to dnabound: nucleus_Foxo1_phosphorylated_unacetylated_polyubiquitinated [nucleus] => dnabound_Foxo1_phosphorylated_unacetylated_polyubiquitinated [dnabound]
   rate = Function_for_transport_nucleus_Foxo1_Pa1_Ac0_pUb1_to_dnabound_Foxo1_Pa1_Ac0_pUb1(ktr, nucleus, nucleus_Foxo1_Pa1_Ac0_pUb1)
   with ktr = 0.125
   NCIT:C89777
25. transport dnabound_Foxo1_phosphorylated_unacetylated_polyubiquitinated to nucleus: dnabound_Foxo1_phosphorylated_unacetylated_polyubiquitinated [dnabound] => nucleus_Foxo1_phosphorylated_unacetylated_polyubiquitinated [nucleus]
   rate = Function_for_transport_dnabound_Foxo1_Pa1_Ac0_pUb1_to_nucleus_Foxo1_Pa1_Ac0_pUb1(dnabound, dnabound_Foxo1_Pa1_Ac0_pUb1, ktr)
   with ktr = 0.125
   NCIT:C89777
26. transport cytoplasm_Foxo1_phosphorylated_acetylated_notpolyubiquitinated to nucleus: cytoplasm_Foxo1_phosphorylated_acetylated_notpolyubiquitinated [cytoplasm] => nucleus_Foxo1_phosphorylated_acetylated_notpolyubiquitinated [nucleus]
   rate = Function_for_transport_cytoplasm_Foxo1_Pa1_Ac1_pUb0_to_nucleus_Foxo1_Pa1_Ac1_pUb0(cytoplasm, cytoplasm_Foxo1_Pa1_Ac1_pUb0, ktr)
   with ktr = 0.0181818
   GO:0051170
27. transport nucleus_Foxo1_phosphorylated_acetylated_notpolyubiquitinated to cytoplasm: nucleus_Foxo1_phosphorylated_acetylated_notpolyubiquitinated [nucleus] => cytoplasm_Foxo1_phosphorylated_acetylated_notpolyubiquitinated [cytoplasm]
   rate = Function_for_transport_nucleus_Foxo1_Pa1_Ac1_pUb0_to_cytoplasm_Foxo1_Pa1_Ac1_pUb0(ktr, nucleus, nucleus_Foxo1_Pa1_Ac1_pUb0)
   with ktr = 0.55
   GO:0051168
28. transport nucleus_Foxo1_phosphorylated_acetylated_notpolyubiquitinated to dnabound: nucleus_Foxo1_phosphorylated_acetylated_notpolyubiquitinated [nucleus] => dnabound_Foxo1_phosphorylated_acetylated_notpolyubiquitinated [dnabound]
   rate = Function_for_transport_nucleus_Foxo1_Pa1_Ac1_pUb0_to_dnabound_Foxo1_Pa1_Ac1_pUb0(ktr, nucleus, nucleus_Foxo1_Pa1_Ac1_pUb0)
   with ktr = 0.0625
   NCIT:C89777
29. transport dnabound_Foxo1_phosphorylated_acetylated_notpolyubiquitinated to nucleus: dnabound_Foxo1_phosphorylated_acetylated_notpolyubiquitinated [dnabound] => nucleus_Foxo1_phosphorylated_acetylated_notpolyubiquitinated [nucleus]
   rate = Function_for_transport_dnabound_Foxo1_Pa1_Ac1_pUb0_to_nucleus_Foxo1_Pa1_Ac1_pUb0(dnabound, dnabound_Foxo1_Pa1_Ac1_pUb0, ktr)
   with ktr = 0.125
   NCIT:C89777
30. transport cytoplasm_Foxo1_phosphorylated_acetylated_polyubiquitinated to nucleus: cytoplasm_Foxo1_phosphorylated_acetylated_polyubiquitinated [cytoplasm] => nucleus_Foxo1_phosphorylated_acetylated_polyubiquitinated [nucleus]
   rate = Function_for_transport_cytoplasm_Foxo1_Pa1_Ac1_pUb1_to_nucleus_Foxo1_Pa1_Ac1_pUb1(cytoplasm, cytoplasm_Foxo1_Pa1_Ac1_pUb1, ktr)
   with ktr = 0.0181818
   GO:0051170
31. transport nucleus_Foxo1_phosphorylated_acetylated_polyubiquitinated to cytoplasm: nucleus_Foxo1_phosphorylated_acetylated_polyubiquitinated [nucleus] => cytoplasm_Foxo1_phosphorylated_acetylated_polyubiquitinated [cytoplasm]
   rate = Function_for_transport_nucleus_Foxo1_Pa1_Ac1_pUb1_to_cytoplasm_Foxo1_Pa1_Ac1_pUb1(ktr, nucleus, nucleus_Foxo1_Pa1_Ac1_pUb1)
   with ktr = 0.55
   GO:0051168
32. transport nucleus_Foxo1_phosphorylated_acetylated_polyubiquitinated to dnabound: nucleus_Foxo1_phosphorylated_acetylated_polyubiquitinated [nucleus] => dnabound_Foxo1_phosphorylated_acetylated_polyubiquitinated [dnabound]
   rate = Function_for_transport_nucleus_Foxo1_Pa1_Ac1_pUb1_to_dnabound_Foxo1_Pa1_Ac1_pUb1(ktr, nucleus, nucleus_Foxo1_Pa1_Ac1_pUb1)
   with ktr = 0.0625
   NCIT:C89777
33. transport dnabound_Foxo1_phosphorylated_acetylated_polyubiquitinated to nucleus: dnabound_Foxo1_phosphorylated_acetylated_polyubiquitinated [dnabound] => nucleus_Foxo1_phosphorylated_acetylated_polyubiquitinated [nucleus]
   rate = Function_for_transport_dnabound_Foxo1_Pa1_Ac1_pUb1_to_nucleus_Foxo1_Pa1_Ac1_pUb1(dnabound, dnabound_Foxo1_Pa1_Ac1_pUb1, ktr)
   with ktr = 0.125
   NCIT:C89777
34. phosphorylation of cytoplasm_Foxo1_unphosphorylated_unacetylated_notpolyubiquitinated by Akt: cytoplasm_Foxo1_unphosphorylated_unacetylated_notpolyubiquitinated [cytoplasm] => cytoplasm_Foxo1_phosphorylated_unacetylated_notpolyubiquitinated [cytoplasm]
   modifier: Akt [cytoplasm] (raises the rate)
   rate = cytoplasm * Function_for_conversion_of_cytoplasm_Foxo1_Pa0_Ac0_pUb0_to_cytoplasm_Foxo1_Pa1_Ac0_pUb0_by_Akt(Akt, cytoplasm, cytoplasm_Foxo1_Pa0_Ac0_pUb0, kkin)
   with kkin = 5e-05
   GO:0016310
35. phosphorylation of nucleus_Foxo1_unphosphorylated_unacetylated_notpolyubiquitinated by Akt: nucleus_Foxo1_unphosphorylated_unacetylated_notpolyubiquitinated [nucleus] => nucleus_Foxo1_phosphorylated_unacetylated_notpolyubiquitinated [nucleus]
   modifier: Akt [cytoplasm] (raises the rate)
   rate = Function_for_conversion_of_nucleus_Foxo1_Pa0_Ac0_pUb0_to_nucleus_Foxo1_Pa1_Ac0_pUb0_by_Akt(Akt, cytoplasm, kkin, nucleus, nucleus_Foxo1_Pa0_Ac0_pUb0)
   with kkin = 5e-05
   GO:0016310
36. phosphorylation of dnabound_Foxo1_unphosphorylated_unacetylated_notpolyubiquitinated by Akt: dnabound_Foxo1_unphosphorylated_unacetylated_notpolyubiquitinated [dnabound] => dnabound_Foxo1_phosphorylated_unacetylated_notpolyubiquitinated [dnabound]
   modifier: Akt [cytoplasm] (raises the rate)
   rate = Function_for_conversion_of_dnabound_Foxo1_Pa0_Ac0_pUb0_to_dnabound_Foxo1_Pa1_Ac0_pUb0_by_Akt(Akt, cytoplasm, dnabound, dnabound_Foxo1_Pa0_Ac0_pUb0, kkin)
   with kkin = 5e-05
   GO:0016310
37. phosphorylation of cytoplasm_Foxo1_unphosphorylated_unacetylated_polyubiquitinated by Akt: cytoplasm_Foxo1_unphosphorylated_unacetylated_polyubiquitinated [cytoplasm] => cytoplasm_Foxo1_phosphorylated_unacetylated_polyubiquitinated [cytoplasm]
   modifier: Akt [cytoplasm] (raises the rate)
   rate = cytoplasm * Function_for_conversion_of_cytoplasm_Foxo1_Pa0_Ac0_pUb1_to_cytoplasm_Foxo1_Pa1_Ac0_pUb1_by_Akt(Akt, cytoplasm, cytoplasm_Foxo1_Pa0_Ac0_pUb1, kkin)
   with kkin = 5e-05
   GO:0016310
38. phosphorylation of nucleus_Foxo1_unphosphorylated_unacetylated_polyubiquitinated by Akt: nucleus_Foxo1_unphosphorylated_unacetylated_polyubiquitinated [nucleus] => nucleus_Foxo1_phosphorylated_unacetylated_polyubiquitinated [nucleus]
   modifier: Akt [cytoplasm] (raises the rate)
   rate = Function_for_conversion_of_nucleus_Foxo1_Pa0_Ac0_pUb1_to_nucleus_Foxo1_Pa1_Ac0_pUb1_by_Akt(Akt, cytoplasm, kkin, nucleus, nucleus_Foxo1_Pa0_Ac0_pUb1)
   with kkin = 5e-05
   GO:0016310
39. phosphorylation of dnabound_Foxo1_unphosphorylated_unacetylated_polyubiquitinated by Akt: dnabound_Foxo1_unphosphorylated_unacetylated_polyubiquitinated [dnabound] => dnabound_Foxo1_phosphorylated_unacetylated_polyubiquitinated [dnabound]
   modifier: Akt [cytoplasm] (raises the rate)
   rate = Function_for_conversion_of_dnabound_Foxo1_Pa0_Ac0_pUb1_to_dnabound_Foxo1_Pa1_Ac0_pUb1_by_Akt(Akt, cytoplasm, dnabound, dnabound_Foxo1_Pa0_Ac0_pUb1, kkin)
   with kkin = 5e-05
   GO:0016310
40. phosphorylation of cytoplasm_Foxo1_unphosphorylated_acetylated_notpolyubiquitinated by Akt: cytoplasm_Foxo1_unphosphorylated_acetylated_notpolyubiquitinated [cytoplasm] => cytoplasm_Foxo1_phosphorylated_acetylated_notpolyubiquitinated [cytoplasm]
   modifier: Akt [cytoplasm] (raises the rate)
   rate = cytoplasm * Function_for_conversion_of_cytoplasm_Foxo1_Pa0_Ac1_pUb0_to_cytoplasm_Foxo1_Pa1_Ac1_pUb0_by_Akt(Akt, cytoplasm, cytoplasm_Foxo1_Pa0_Ac1_pUb0, kkin)
   with kkin = 5e-05
   GO:0016310
41. phosphorylation of nucleus_Foxo1_unphosphorylated_acetylated_notpolyubiquitinated by Akt: nucleus_Foxo1_unphosphorylated_acetylated_notpolyubiquitinated [nucleus] => nucleus_Foxo1_phosphorylated_acetylated_notpolyubiquitinated [nucleus]
   modifier: Akt [cytoplasm] (raises the rate)
   rate = Function_for_conversion_of_nucleus_Foxo1_Pa0_Ac1_pUb0_to_nucleus_Foxo1_Pa1_Ac1_pUb0_by_Akt(Akt, cytoplasm, kkin, nucleus, nucleus_Foxo1_Pa0_Ac1_pUb0)
   with kkin = 5e-05
   GO:0016310
42. phosphorylation of dnabound_Foxo1_unphosphorylated_acetylated_notpolyubiquitinated by Akt: dnabound_Foxo1_unphosphorylated_acetylated_notpolyubiquitinated [dnabound] => dnabound_Foxo1_phosphorylated_acetylated_notpolyubiquitinated [dnabound]
   modifier: Akt [cytoplasm] (raises the rate)
   rate = Function_for_conversion_of_dnabound_Foxo1_Pa0_Ac1_pUb0_to_dnabound_Foxo1_Pa1_Ac1_pUb0_by_Akt(Akt, cytoplasm, dnabound, dnabound_Foxo1_Pa0_Ac1_pUb0, kkin)
   with kkin = 5e-05
   GO:0016310
43. phosphorylation of ccytoplasm_Foxo1_unphosphorylated_acetylated_polyubiquitinated by Akt: cytoplasm_Foxo1_unphosphorylated_acetylated_polyubiquitinated [cytoplasm] => cytoplasm_Foxo1_phosphorylated_acetylated_polyubiquitinated [cytoplasm]
   modifier: Akt [cytoplasm] (raises the rate)
   rate = cytoplasm * Function_for_conversion_of_cytoplasm_Foxo1_Pa0_Ac1_pUb1_to_cytoplasm_Foxo1_Pa1_Ac1_pUb1_by_Akt(Akt, cytoplasm, cytoplasm_Foxo1_Pa0_Ac1_pUb1, kkin)
   with kkin = 5e-05
   GO:0016310
44. phosphorylation of nucleus_Foxo1_unphosphorylated_acetylated_polyubiquitinated by Akt: nucleus_Foxo1_unphosphorylated_acetylated_polyubiquitinated [nucleus] => nucleus_Foxo1_phosphorylated_acetylated_polyubiquitinated [nucleus]
   modifier: Akt [cytoplasm] (raises the rate)
   rate = Function_for_conversion_of_nucleus_Foxo1_Pa0_Ac1_pUb1_to_nucleus_Foxo1_Pa1_Ac1_pUb1_by_Akt(Akt, cytoplasm, kkin, nucleus, nucleus_Foxo1_Pa0_Ac1_pUb1)
   with kkin = 5e-05
   GO:0016310
45. phosphorylation of dnabound_Foxo1_unphosphorylated_acetylated_polyubiquitinated by Akt: dnabound_Foxo1_unphosphorylated_acetylated_polyubiquitinated [dnabound] => dnabound_Foxo1_phosphorylated_acetylated_polyubiquitinated [dnabound]
   modifier: Akt [cytoplasm] (raises the rate)
   rate = Function_for_conversion_of_dnabound_Foxo1_Pa0_Ac1_pUb1_to_dnabound_Foxo1_Pa1_Ac1_pUb1_by_Akt(Akt, cytoplasm, dnabound, dnabound_Foxo1_Pa0_Ac1_pUb1, kkin)
   with kkin = 5e-05
   GO:0016310
46. phosphorylation of cytoplasm_Foxo1_unphosphorylated_unacetylated_notpolyubiquitinated by SGK: cytoplasm_Foxo1_unphosphorylated_unacetylated_notpolyubiquitinated [cytoplasm] => cytoplasm_Foxo1_phosphorylated_unacetylated_notpolyubiquitinated [cytoplasm]
   modifier: SGK [cytoplasm] (raises the rate)
   rate = cytoplasm * Function_for_conversion_of_cytoplasm_Foxo1_Pa0_Ac0_pUb0_to_cytoplasm_Foxo1_Pa1_Ac0_pUb0_by_SGK(SGK, cytoplasm, cytoplasm_Foxo1_Pa0_Ac0_pUb0, kkin)
   with kkin = 5e-05
   GO:0016310
47. phosphorylation of nucleus_Foxo1_unphosphorylated_unacetylated_notpolyubiquitinated by SGK: nucleus_Foxo1_unphosphorylated_unacetylated_notpolyubiquitinated [nucleus] => nucleus_Foxo1_phosphorylated_unacetylated_notpolyubiquitinated [nucleus]
   modifier: SGK [cytoplasm] (raises the rate)
   rate = Function_for_conversion_of_nucleus_Foxo1_Pa0_Ac0_pUb0_to_nucleus_Foxo1_Pa1_Ac0_pUb0_by_SGK(SGK, cytoplasm, kkin, nucleus, nucleus_Foxo1_Pa0_Ac0_pUb0)
   with kkin = 5e-05
   GO:0016310
48. phosphorylation of dnabound_Foxo1_unphosphorylated_unacetylated_notpolyubiquitinated by SGK: dnabound_Foxo1_unphosphorylated_unacetylated_notpolyubiquitinated [dnabound] => dnabound_Foxo1_phosphorylated_unacetylated_notpolyubiquitinated [dnabound]
   modifier: SGK [cytoplasm] (raises the rate)
   rate = Function_for_conversion_of_dnabound_Foxo1_Pa0_Ac0_pUb0_to_dnabound_Foxo1_Pa1_Ac0_pUb0_by_SGK(SGK, cytoplasm, dnabound, dnabound_Foxo1_Pa0_Ac0_pUb0, kkin)
   with kkin = 5e-05
   GO:0016310
49. phosphorylation of cytoplasm_Foxo1_unphosphorylated_unacetylated_polyubiquitinated by SGK: cytoplasm_Foxo1_unphosphorylated_unacetylated_polyubiquitinated [cytoplasm] => cytoplasm_Foxo1_phosphorylated_unacetylated_polyubiquitinated [cytoplasm]
   modifier: SGK [cytoplasm] (raises the rate)
   rate = cytoplasm * Function_for_conversion_of_cytoplasm_Foxo1_Pa0_Ac0_pUb1_to_cytoplasm_Foxo1_Pa1_Ac0_pUb1_by_SGK(SGK, cytoplasm, cytoplasm_Foxo1_Pa0_Ac0_pUb1, kkin)
   with kkin = 5e-05
   GO:0016310
50. phosphorylation of nucleus_Foxo1_unphosphorylated_unacetylated_polyubiquitinated by SGK: nucleus_Foxo1_unphosphorylated_unacetylated_polyubiquitinated [nucleus] => nucleus_Foxo1_phosphorylated_unacetylated_polyubiquitinated [nucleus]
   modifier: SGK [cytoplasm] (raises the rate)
   rate = Function_for_conversion_of_nucleus_Foxo1_Pa0_Ac0_pUb1_to_nucleus_Foxo1_Pa1_Ac0_pUb1_by_SGK(SGK, cytoplasm, kkin, nucleus, nucleus_Foxo1_Pa0_Ac0_pUb1)
   with kkin = 5e-05
   GO:0016310
51. phosphorylation of dnabound_Foxo1_unphosphorylated_unacetylated_polyubiquitinated by SGK: dnabound_Foxo1_unphosphorylated_unacetylated_polyubiquitinated [dnabound] => dnabound_Foxo1_phosphorylated_unacetylated_polyubiquitinated [dnabound]
   modifier: SGK [cytoplasm] (raises the rate)
   rate = Function_for_conversion_of_dnabound_Foxo1_Pa0_Ac0_pUb1_to_dnabound_Foxo1_Pa1_Ac0_pUb1_by_SGK(SGK, cytoplasm, dnabound, dnabound_Foxo1_Pa0_Ac0_pUb1, kkin)
   with kkin = 5e-05
   GO:0016310
52. phosphorylation of cytoplasm_Foxo1_unphosphorylated_acetylated_notpolyubiquitinated by SGK: cytoplasm_Foxo1_unphosphorylated_acetylated_notpolyubiquitinated [cytoplasm] => cytoplasm_Foxo1_phosphorylated_acetylated_notpolyubiquitinated [cytoplasm]
   modifier: SGK [cytoplasm] (raises the rate)
   rate = cytoplasm * Function_for_conversion_of_cytoplasm_Foxo1_Pa0_Ac1_pUb0_to_cytoplasm_Foxo1_Pa1_Ac1_pUb0_by_SGK(SGK, cytoplasm, cytoplasm_Foxo1_Pa0_Ac1_pUb0, kkin)
   with kkin = 5e-05
   GO:0016310
53. phosphorylation of nucleus_Foxo1_unphosphorylated_acetylated_notpolyubiquitinated by SGK: nucleus_Foxo1_unphosphorylated_acetylated_notpolyubiquitinated [nucleus] => nucleus_Foxo1_phosphorylated_acetylated_notpolyubiquitinated [nucleus]
   modifier: SGK [cytoplasm] (raises the rate)
   rate = Function_for_conversion_of_nucleus_Foxo1_Pa0_Ac1_pUb0_to_nucleus_Foxo1_Pa1_Ac1_pUb0_by_SGK(SGK, cytoplasm, kkin, nucleus, nucleus_Foxo1_Pa0_Ac1_pUb0)
   with kkin = 5e-05
   GO:0016310
54. phosphorylation of dnabound_Foxo1_Punphosphorylated_acetylated_notpolyubiquitinated by SGK: dnabound_Foxo1_unphosphorylated_acetylated_notpolyubiquitinated [dnabound] => dnabound_Foxo1_phosphorylated_acetylated_notpolyubiquitinated [dnabound]
   modifier: SGK [cytoplasm] (raises the rate)
   rate = Function_for_conversion_of_dnabound_Foxo1_Pa0_Ac1_pUb0_to_dnabound_Foxo1_Pa1_Ac1_pUb0_by_SGK(SGK, cytoplasm, dnabound, dnabound_Foxo1_Pa0_Ac1_pUb0, kkin)
   with kkin = 5e-05
   GO:0016310
55. phosphorylation of cytoplasm_Foxo1_unphosphorylated_acetylated_polyubiquitinated by SGK: cytoplasm_Foxo1_unphosphorylated_acetylated_polyubiquitinated [cytoplasm] => cytoplasm_Foxo1_phosphorylated_acetylated_polyubiquitinated [cytoplasm]
   modifier: SGK [cytoplasm] (raises the rate)
   rate = cytoplasm * Function_for_conversion_of_cytoplasm_Foxo1_Pa0_Ac1_pUb1_to_cytoplasm_Foxo1_Pa1_Ac1_pUb1_by_SGK(SGK, cytoplasm, cytoplasm_Foxo1_Pa0_Ac1_pUb1, kkin)
   with kkin = 5e-05
   GO:0016310